solasod-3-one (cpd46689) in ModelSEED biochemistry

formula C27H44NO2, charge 1, mass 414.65; SMILES C[C@@H]1CC[C@@]2([NH2+]C1)O[C@H]1C[C@H]3[C@@H]4CC[C@H]5CC(=O)CC[C@]5(C)[C@H]4CC[C@@]3(C)[C@H]1[C@@H]2C; InChIKey VCYNHQOAZQMPOJ-XGHVASCSSA-O

MetaCyc CPD-22269

Formed in:
- NADP + soladulcidine <=> NADPH + H+ + solasod-3-one (rxn60133)
Consumed in:
- NADP + solasod-3-one <=> NADPH + H+ + solasod-4-en-3-one (rxn59130)